Organism: Homo sapiens
EC: 3.1.3.48
Specific function: Interferes with CBL-mediated down-regulation and degradation of receptor-type tyrosine kinases. Promotes accumulation of activated target receptors, such as T-cell receptors and EGFR, on the cell surface. Exhibits tyrosine phosphatase activity toward several substrates including EGFR, FAK, SYK, and ZAP70. Down-regulates proteins that are dually modified by both protein tyrosine phosphorylation and ubiquitination.

## Reactions
Protein tyrosine phosphate + Water = protein tyrosine + Phosphate (experimental data)

## Associated metabolites
Water; Phosphate

## Gene Ontology
Biological process: peptidyl-tyrosine dephosphorylation
Cellular component: nucleus; cytoplasm
Molecular function: protein tyrosine phosphatase activity

Protein: Ubiquitin-associated and SH3 domain-containing protein B (gene UBASH3B, UniProt Q8TF42, HMDBP11995, locus 11q24.1); also called Cbl-interacting protein p70, Suppressor of T-cell receptor signaling 1, T-cell ubiquitin ligand 2, Tyrosine-protein phosphatase STS1/TULA2, STS-1, TULA-2